Sandip2013 - Modeling the dynamics of hepatitis C virus with combined antiviral drug therapy: interferon and ribavirin. (BioModels BIOMD0000000892)

Organism: Homo sapiens
Publication: PMID 23891586

Modeling the dynamics of hepatitis C virus with combined antiviral drug therapy: interferon and ribavirin. Banerjee S1, Keval R, Gakkhar S.
Author information
Abstract
A mathematical modeling of hepatitis C virus (HCV) dynamics and antiviral therapy has been presented in this paper. The proposed model, which involves four coupled ordinary differential equations, describes the interaction of target cells (hepatocytes), infected cells, infectious virions and non-infectious virions. The model takes into consideration the addition of ribavirin to interferon therapy and explains the dynamics regarding a biphasic and triphasic decline of viral load in the model. A critical drug efficacy parameter has been defined and it is shown that for an efficacy above this critical value, HCV is eradicated whereas for efficacy lower this critical value, a new steady state for infectious virions is reached, which is lower than the previous steady state value.
Copyright © 2013 Elsevier Inc. All rights reserved. KEYWORDS:
Hepatitis C virus (HCV); Infected cells; Infectious virions; Interferon; Noninfectious virions; Ribavirin; Target cells

Compartments: compartment (size 1)

Species
- T: initial 1e+06; NCIT:C12922
- I: initial 1e+06; BTO:0000575
- VI: initial 1e+07
- VNI: initial 1e+06

Reactions
1. Formation of target cells: (nothing) => T
   rate = compartment * Function_for_formation_of_target_cells(s, r, T, k)
   NCIT:C25513
2. Removal of target cell: T => (nothing)
   modifier: VI (raises the rate)
   rate = compartment * Function_for_removal_of_target_cell(d1, T, c, n1, alpha, VI)
   NCIT:C64914
3. Formation infected cell: (nothing) => I
   modifiers: VI (raises the rate), T (raises the rate)
   rate = compartment * Function_for_formation_of_infected_cell(c, n1, alpha, VI, T)
   NCIT:C25513
4. Removal of infected cell: I => (nothing)
   rate = compartment * Function_for_removal_of_infected_cell(d2, I)
   NCIT:C64914
5. Formation of infected virion: (nothing) => VI
   modifier: I (raises the rate)
   rate = compartment * Function_for_formation_of_infected_virion(nr, n1, beta, I)
   NCIT:C25513
6. Removal of infected virion: VI => (nothing)
   rate = compartment * Function_for_removal_of_infected_virion(d3, VI)
   NCIT:C64914
7. Formation of non infected virion: (nothing) => VNI
   modifier: I (raises the rate)
   rate = compartment * Function_for_formation_of_noninfected_virion(nr, n1, beta, I)
   NCIT:C25513
8. Removal of non infected virion: VNI => (nothing)
   rate = compartment * Function_for_removal_of_noninfected_virion(d3, VNI)
   NCIT:C64914

Functions
- Function_for_formation_of_target_cells(s, r, T, k) = s + r * T * (1 - (T + 1) / k)
- Function_for_removal_of_target_cell(d1, T, c, n1, alpha, V1) = d1 * T + (1 - c * n1) * alpha * V1 * T
- Function_for_formation_of_infected_cell(c, n1, alpha, V1, T) = (1 - c * n1) * alpha * V1 * T
- Function_for_removal_of_infected_cell(d2, I) = d2 * I
- Function_for_formation_of_infected_virion(nr, n1, beta, I) = (1 - (nr + n1) / 2) * beta * I
- Function_for_removal_of_infected_virion(d3, VI) = d3 * VI
- Function_for_formation_of_noninfected_virion(nr, n1, beta, I) = (nr + n1) / 2 * beta * I
- Function_for_removal_of_noninfected_virion(d3, VNI) = d3 * VNI

Parameters
s = 1; r = 1.99; k = 3.6e+07; d1 = 0.01; alpha = 2.25e-07; d2 = 1; beta = 2.9; d3 = 6; nr = 0; c = 0.5; n1 = 0.8